Il24: innate immunity interactions
Curated in InnateDB. Organism: Mus musculus.

- Il24 interacts with Stat6 (physical association; Il24 dna). chromatin immunoprecipitation assay, T-helper 2 cell, spleen, PMID 20620946